Ortholog: small nucleolar RNA SNORD12
KEGG ortholog K14907
Symbol: SNORD12

Functional classification:
KEGG Orthology (KO) > Brite Hierarchies > Protein families: genetic information processing > Ribosome biogenesis
KEGG Orthology (KO) > Brite Hierarchies > RNA family > Non-coding RNAs
Ribosome biogenesis > Related small nucleolar RNAs > Box C/D snoRNAs > SnoRNAs involved in processing reactions
Non-coding RNAs > Small non-coding RNA > Small nucleolar RNA

Genes in model organisms:
Homo sapiens (human): SNORD12B, SNORD12C, SNORD12
Mus musculus (house mouse): Snord12, Gm24123, Gm23201, Gm25878
Rattus norvegicus (rat): Snord12, Snord12c

References:
Nag MK et al. Genes for E1, E2, and E3 small nucleolar RNAs. Proc Natl Acad Sci U S A 90:9001-5 (1993) PMID:8415643
